Ailanthone
KEGG compound C08747

[Properties]
* Formula: C20H24O7
* Exact mass: 376.1522
* Mol weight: 376.40

[Classification]
* Phytochemical compounds > Terpenoids > Triterpenoids (C30) > Dammarenes

[Cross-references]
* CAS: 981-15-7
* PubChem: 10940
* KNApSAcK: C00003697
* NIKKAJI: J21.167B
